MNXR159252: 2-lysophosphatidylcholine O-acyl transferase (20:5(5Z,8Z,11Z,14Z,17Z)/18:2(9Z,12Z))

Reaction: 1-20:5(5Z,8Z,11Z,14Z,17Z)-2-lysophosphatidylcholine + (9Z,12Z)-octadecadienoyl-CoA = Phosphatidylcholine(20:5(5Z,8Z,11Z,14Z,17Z)/18:2(9Z,12Z)) + CoA
Not balanced or not checked.

The same reaction in each source database:
- BiGG LPCAT_EPA_LNA_sn2_c (2-lysophosphatidylcholine O-acyl transferase (20:5(5Z,8Z,11Z,14Z,17Z)/18:2(9Z,12Z))): Coenzyme A + Phosphatidylcholine(20:5(5Z,8Z,11Z,14Z,17Z)/18:2(9Z,12Z)) = Linoleic coenzyme A + 1-20:5(5Z,8Z,11Z,14Z,17Z)-2-lysophosphatidylcholine
